# conserved hypothetical protein cobalamin biosynthetic protein CobW (PA2945); also called cobW

Organism: Pseudomonas aeruginosa PAO1
Location: Cytoplasmic
General function: cobalamin biosynthetic process

## Gene Ontology
Process: cobalamin biosynthetic process